# Dolichyl-diphosphooligosaccharide--protein glycosyltransferase subunit 2 (gene RPN2, UniProt Q3SZI6, BMDBP00843)

Organism: Bos taurus
Type: enzyme
General function: Involved in dolichyl-diphosphooligosaccharide-protein g
Specific function: Subunit of the oligosaccharyl transferase (OST) complex that catalyzes the initial transfer of a defined glycan (Glc(3)Man(9)GlcNAc(2) in eukaryotes) from the lipid carrier dolichol-pyrophosphate to an asparagine residue within an Asn-X-Ser/Thr consensus motif in nascent polypeptide chains, the first step in protein N-glycosylation. N-glycosylation occurs cotranslationally and the complex associates with the Sec61 complex at the channel-forming translocon complex that mediates protein translocation across the endoplasmic reticulum (ER). All subunits are required for a maximal enzyme activity.

## Associated metabolites
L-Asparagine; Dolichyl diphosphate

## Pathways
Protein glycosylation; Protein modification